aplaviroc
Homo sapiens, Comparative Toxicogenomics Database, MeSH C499671

Interactions in context:
- aplaviroc inhibits the reaction [CCL3 protein binds to CCR5 protein] (PMID 15644495)

Effects on cell and tissue processes:
- aplaviroc inhibits the reaction [CCL3 protein results in increased positive regulation of cytosolic calcium ion concentration], in HEK293 Cells (PMID 15644495)
- aplaviroc inhibits the reaction [CCL5 protein results in increased positive regulation of cytosolic calcium ion concentration], in HEK293 Cells (PMID 15644495)
